Cadherin-1 (gene CDH1, UniProt P12830, HMDBP02891, locus 16q22.1); also called CAM 120/80, CD324 antigen, E-Cad/CTF1, E-Cad/CTF2, E-Cad/CTF3, E-cadherin, Epithelial cadherin, Uvomorulin

Organism: Homo sapiens
Location: Cell membrane; Single-pass type I membrane protein; Cell junction
General function: Involved in calcium ion binding
Specific function: E-Cad/CTF2 promotes non-amyloidogenic degradation of Abeta precursors. Has a strong inhibitory effect on APP C99 and C83 production
Domains: Cadherin (PF00028), Cadherin_C (PF01049), Cadherin_pro (PF08758)

Associated metabolites
Calcium

Gene Ontology
Component: intrinsic to membrane; plasma membrane; integral to membrane; membrane part; membrane; cell part
Function: cation binding; binding; metal ion binding; ion binding; calcium ion binding
Process: cellular process; homophilic cell adhesion; cell-cell adhesion; cell adhesion

References
PMID 20116244, PMID 17224074, PMID 7982500, PMID 14595118, PMID 8459805, PMID 8127895, PMID 8185635, PMID 10597309, PMID 8093045, PMID 7543680, PMID 7601454, PMID 3263290, PMID 8033105, PMID 11953314, PMID 2349235, PMID 11076937, PMID 11226248, PMID 11856755, PMID 14699157, PMID 16126725, PMID 16417575, PMID 17893710, PMID 18093941, PMID 12526809, PMID 9744472, PMID 7961105, PMID 8075649, PMID 8797891, PMID 9045944, PMID 8985087, PMID 9537325, PMID 10319582, PMID 10896919, PMID 11705864, PMID 11562785, PMID 11968083, PMID 12216071, PMID 12588804